Compound: 17beta-(Benzoyloxy)-B-norandrost-4-en-3-one
KEGG compound C15000

[Properties]
Formula: C25H30O3
Exact mass: 378.2195
Mol weight: 378.5039

[Cross-references]
PubChem: 17395997
ChEBI: 79523
NIKKAJI: J2.791.503E
